EGLN2 (egl-9 family hypoxia inducible factor 2)
Homo sapiens, CollecTRI2

Regulator class: candidate transcription cofactor
Content: signed links from curated resources and from text mining of abstracts (ExTRI2); counts in brackets are statements of an increase or a decrease

Activated targets (10):
- TNF (tumor necrosis factor): ExTRI2; PMID 19762779
- ACTA2 (actin alpha 2, smooth muscle): ExTRI2; PMID 29899699
- EPOR (erythropoietin receptor): ExTRI2; PMID 29534684
- IL1B (interleukin 1 beta): ExTRI2; PMID 27981571
- FDXR (ferredoxin reductase): ExTRI2; PMID 26492917
- DYRK1A (dual specificity tyrosine phosphorylation regulated kinase 1A): ExTRI2 (2 up, 0 down); PMID 32640193, 37915135
- TP53 (tumor protein p53): ExTRI2; PMID 26290450
- CD69 (CD69 molecule): ExTRI2; PMID 19230824
- IL2 (interleukin 2): ExTRI2; PMID 19230824
- CCND1 (cyclin D1): ExTRI2 (3 up, 0 down); PMID 19878865, 24990963, 31517438

Repressed targets (9):
- ATF4 (activating transcription factor 4): ExTRI2 (2 up, 1 down); PMID 21951999
- BCL2 (BCL2 apoptosis regulator): ExTRI2; PMID 25446011
- BNIP3L (BCL2 interacting protein 3 like): ExTRI2; PMID 18773095
- DKK1 (dickkopf Wnt signaling pathway inhibitor 1): ExTRI2; PMID 36347944
- EPAS1 (endothelial PAS domain protein 1): ExTRI2; PMID 24644426, 37048134
- EPO (erythropoietin): ExTRI2 (1 up, 3 down); PMID 26054543, 24508125, 29534684, 27088801, 26012551
- HIF1A (hypoxia inducible factor 1 subunit alpha): ExTRI2 (2 up, 5 down); PMID 26644182, 25446011, 28660411, 37048134, 14695194, 19587290, 17725546, 29476053 and 2 more
- SYP (synaptophysin): ExTRI2; PMID 27800509
- VEGFA (vascular endothelial growth factor A): ExTRI2 (0 up, 2 down); PMID 25446011, 21873682

Targets with no sign in the literature, given a positive sign by the database's default rules (3):
- CEP192 (centrosomal protein 192): ExTRI2; PMID 26644182
- CREB1 (cAMP responsive element binding protein 1): ExTRI2; PMID 19587290
- PDC (phosducin): ExTRI2; PMID 33784253
